ASTM F-75 implant alloy
Mus musculus, Comparative Toxicogenomics Database, MeSH C105750

Interactions in context:
- ASTM F-75 implant alloy promotes the reaction [Lipopolysaccharides results in increased secretion of IL1B protein] (PMID 10602080)
